Capsule polysaccharide biosynthesis in Campylobacter jejuni subsp. jejuni serotype O:6 (strain 81116 / NCTC 11828)

Class: Capsule biogenesis

Member: UDP-N-acetylglucosamine 2-epimerase, gene HS6.10 (C8J_1338), UniProt P0DY05, EC 3.2.1.183
  UDP-N-acetyl-alpha-D-glucosamine + H2O => aldehydo-N-acetyl-D-mannosamine + UDP + H(+) [RHEA:30683] PMID:38382015
  Function: Hydrolyzing C2-epimerase involved in the biosynthesis of capsular polysaccharides (PubMed:38382015). Catalyzes the C2 epimerization of UDP-N-acetylglucosamine (UDP-GlcNAc) and the subsequent hydrolysis of the product to form N-acetyl-D-mannosamine (ManNAc) with the release of UDP (PubMed:38382015).
  Evidence for the pathway: experimental (PMID:38382015)
Member: N-acetylneuraminate synthase, gene HS6.11 (C8J_1339), UniProt P0DY06, EC 2.5.1.56
  N-acetyl-D-mannosamine + phosphoenolpyruvate + H2O => N-acetylneuraminate + phosphate [RHEA:19273] PMID:38382015
  Function: Transferase involved in the biosynthesis of capsular polysaccharides (PubMed:38382015). Catalyzes the condensation of N-acetyl-D-mannosamine (ManNAc) and phosphoenolpyruvate to generate N-acetylneuraminate (Neu5Ac) (PubMed:38382015).
  Evidence for the pathway: experimental (PMID:38382015)
Member: N-acylneuraminate cytidylyltransferase, gene HS6.5 (C8J_1333), UniProt P0DY07, EC 2.7.7.43
  an N-acylneuraminate + CTP => a CMP-N-acyl-beta-neuraminate + diphosphate [RHEA:11344] PMID:38382015
  N-acetylneuraminate + CTP => CMP-N-acetyl-beta-neuraminate + diphosphate [RHEA:80843] PMID:38382015
  Function: Nucleotidyltransferase involved in the biosynthesis of capsular polysaccharides (PubMed:38382015). Catalyzes the condensation of N-acetylneuraminate (Neu5Ac) and CTP to form CMP-N-acetyl-neuraminate (CMP-Neu5Ac) (PubMed:38382015).
  Evidence for the pathway: experimental (PMID:38382015)
